Pi, Glutamine and the Essential Amino Acids in Modulating the Metabolism in Diabetes and Cancer
The Role of Pi, Glutamine and the Essential Amino Acids in Modulating the Metabolism in Diabetes and Cancer. Lakshmipathi Vadlakonda, et al. J Diabetes Metab Disord. 2020 Dec;19(2):1731-1775. PMC7843791, F1

Reappraisal of Glucose Metabolism in Cytoplasm; Effect of Insulin Action. a The Current Model of Intermediary Metabolism: Glucose is first oxidised in the cytoplasm to pyruvate. In the presence of O2 pyruvate enters the mitochondria to be oxidised to CO2. In the absence of O2 pyruvate is reduced to lactate to regenerate NAD+ required for the oxidation of glyceraldehyde-3phosphate (GA3P) to increase the flux of glucose oxidation to produce energy in times of intense cellular activity. b Insulin Activates the Inorganic Phosphate (Pi) Dependent Fluxes of Hexose Phosphates During Biosynthesis: During proliferation, cells utilise the glycogen hydrolysis for increasing the flux to glucose 6-phosphae (G6P) to produce pentose sugars and NADPH to maintain the redox homeostasis. Insulin induced Pi uptake activates the glycogen phosphorylase (GP) and produces the glucose 1-phosphae (G1P), which is the branch point between glycogen synthase (GS) and GP. Insulin inhibits GSK3β by activating the PI3K- Akt pathway and which increases flux of G1P to G6P, which is metabolised either in the pentose phosphate pathway (PPP) or converted to Fructose 1 phosphate (Fr-1P) in the canonical glycolysis. A bifunctional enzyme, the Fructose2,6 bisphosphate kinase2 (PFK2)/ Fructose2,6 bisphosphate phosphatase (PFK2/FBP2) phosphorylates the accumulating Fr6P and produces the Fr2,6 bis phosphate (Fr2,6BP). Fr2,6BP activates Fructose1,6 bisphosphate kinase1 (PFK1), which phosphorylates the Fr6P to produce Fr 1,6 bisphosphate (Fr1,6 BP). Fr1,6 BP has a feedforward effect on the pyruvate kinase (PK) and increases the activity of PK. In proliferative cells tyrosine kinases and ROS convert the PK to an enzymatically inactive form PKM2. The PPP has two branches, the oxidative (oxPPP) and the non-oxidative PPP. G6P is oxidised in oxPPP to produce the 5carbon ribulose -5 phosphate (RuP), NADPH and Co2, RuP is converted to ribose phosphate, Fr6P and the GA3P by a complex network of enzymes in non-oxidative PPP. The transaldolase and transketolase family of enzymes produce two Fr6P and three GA3P. Fr1,6 BP is hydrolysed to GA3P and the dihydroxy acetone phosphate (DHAP); the triose isomerase interconverts the two triosephosphates to increase the flux of GA3P. The tumour suppressor p53 produces the TP53 induced glycolysis and apoptosis regulator (TIGAR), which inhibits the kinase activity of PFK2/FBP2 and reduces the flux of carbons in glycolysis and increase the reverse flux of triose phosphates into the non-oxidative PPP. Glutamine/ glucosamine activates a parallel hexosamine biosynthetic pathway (HBP). The inhibition of the PFK2/FBP2 reduces the flux of Fr6P to Fr1,6BP (see Fig. ), which activates the glycosylation of several membrane proteins and the transcription factors to activate the nutrient transporters and the transcription factors (see Fig. )

Automatic matches of the figure's words to Homo sapiens gene names (unchecked): TIGAR, FBP2, GSK3B, FBP1, PKM
